Organism: Streptococcus pyogenes serotype M4 (strain MGAS10750)

Sub-pathway: GMP from XMP (L-Gln route)
Step 1 of 1: GMP synthase [glutamine-hydrolyzing], gene guaA (MGAS10750_Spy1068), UniProt Q1J6G5, EC 6.3.5.2
  XMP + L-glutamine + ATP + H2O = GMP + L-glutamate + AMP + diphosphate + 2 H(+) [RHEA:11680]
  Function: Catalyzes the synthesis of GMP from XMP.
  Evidence for the pathway: by sequence model

Pathway: GMP biosynthesis (purine metabolism) in Streptococcus pyogenes serotype M4 (strain MGAS10750).
